# glutamine amidotransferase (hisH1, PA5142)

Organism: Pseudomonas aeruginosa PAO1
Location: Cytoplasmic
General function: histidine biosynthetic process
Specific function: imidazoleglycerol-phosphate synthase activity